Reaction: D-Glyceraldehyde + Dihydroxyacetone + DhaK <-> Enzyme-ligand complex (SABIO-RK)

Escherichia coli: phosphoenolpyruvate---glycerone phosphotransferase (EC 2.7.1.121), dhaK (P76015). Source: Phosphoenolpyruvate- and ATP-dependent dihydroxyacetone kinases: covalent substrate-binding and kinetic mechanism (PMID 15476397).
  - D-Glyceraldehyde + Dihydroxyacetone + DhaK => Enzyme-ligand complex